ALKBH4
Organism: Homo sapiens
Identifier: Q9NXW9
Protein name: Alpha-ketoglutarate-dependent dioxygenase alkB homolog 4

Regulation collected from pathway and interaction resources:
1. Binding partners, no direction known: DTX2 [HuRI, IntAct; PMID 21516116, 25416956, 31515488, 32296183]; MLLT3 [HINT, HuRI, IntAct; PMID 23145062, 32296183]

Intercellular roles and location: intracellular